Organism: Cicer arietinum (Chickpea) (Garbanzo)

Sub-pathway: 2-oxobutanoate from L-threonine
Step 1 of 1: Threonine dehydratase biosynthetic, chloroplastic, UniProt Q39469, EC 4.3.1.19
  L-threonine = 2-oxobutanoate + NH4(+) [RHEA:22108]
  Cofactors: pyridoxal 5'-phosphate
  Regulation: Allosterically inhibited by isoleucine.
  Location: Plastid, chloroplast

Pathway: L-isoleucine biosynthesis (amino-acid biosynthesis) in Cicer arietinum (Chickpea) (Garbanzo).
